Proflavine
Rattus norvegicus, Comparative Toxicogenomics Database, MeSH D011370

Effects on cell and tissue processes:
- Proflavine inhibits the reaction [Triiodothyronine results in increased positive regulation of thyroid hormone mediated signaling pathway], in Pituitary Gland, Cell Line (PMID 30818834)
